MNXR145356: L-amino acid ligase (Ala-Ile)

Reaction: L-alanine (MNXM1105732) + ATP (MNXM3) + L-isoleucine (MNXM728337) = ADP (MNXM40333) + Ala-Ile (MNXM729870) + phosphate (MNXM9)
Not balanced or not checked.

The same reaction in each source database:
- ModelSEED rxn09905 (L-amino acid ligase (Ala-Ile); LAAL17): ATP + L-Alanine + L-Isoleucine = ADP + Phosphate + H+ + Ala-Ile
